MNXR143376: Sink pchol hs 16 0 18 2(c)

Reaction: Phosphatidylcholine (homo sapiens, C16:0, C18:2) [side 1] = Phosphatidylcholine (homo sapiens, C16:0, C18:2) [side 2]
Mass and charge balanced. Transport between compartments.

The same reaction in each source database:
- BiGG SK_pchol_hs_16_0_18_2_c (Sink pchol hs 16 0 18 2(c)): Phosphatidylcholine (homo sapiens, C16:0, C18:2) [model boundary] = Phosphatidylcholine (homo sapiens, C16:0, C18:2) [cytosol]
